Relations of Homo sapiens GCH1 in PathBank, through Pathway Commons
Pathway Commons derived these pairs by rule from the database's reactions. Any PMIDs belong to those reactions, and may not test the pair.

GCH1 catalyses a step that follows the step catalysed by BST1; DBH; ENPP1.